putative isovaleryl-CoA dehydrogenase Ivd; Citronelloyl-CoA dehydrogenase, GnyD (liuA, PA2015); also called gnyD; ivd

Organism: Pseudomonas aeruginosa PAO1
Location: Cytoplasmic
General function: cellular catabolic process, isoprenoid catabolic process, oxidation-reduction process, metabolic process
Specific function: isovaleryl-CoA dehydrogenase activity, acyl-CoA dehydrogenase activity, oxidoreductase activity, acting on the CH-CH group of donors, flavin adenine dinucleotide binding, isovaleryl-CoA dehydrogenase activity

Reactions
a 2,3,4-saturated fatty acyl CoA + an oxidized electron-transfer flavoprotein + H+ => a trans-2-enoyl-CoA + a reduced electron-transfer flavoprotein
a 2,3,4-saturated fatty acyl CoA + an oxidized electron-transfer flavoprotein + H + => a trans-2-enoyl-CoA + a reduced electron-transfer flavoprotein

Gene Ontology
Function: isovaleryl-CoA dehydrogenase activity; acyl-CoA dehydrogenase activity; oxidoreductase activity, acting on the CH-CH group of donors; flavin adenine dinucleotide binding; isovaleryl-CoA dehydrogenase activity
Process: cellular catabolic process; isoprenoid catabolic process; oxidation-reduction process; metabolic process